Farnesol (cpd01058) in ModelSEED biochemistry

formula C15H26O, charge 0, mass 222.0

KEGG C01493

Formed in:
- H2O + Farnesyldiphosphate <=> PPi + Farnesol (rxn11530, EC 3.1.7.1)
Consumed in:
- Farnesol <=> 2 H+ + Farnesal (rxn11531)